symmetric dimethylarginine
Oryctolagus cuniculus, Comparative Toxicogenomics Database, MeSH C024917

Effects on cell and tissue processes:
- [iopromide affects arginine metabolic process] which results in increased abundance of symmetric dimethylarginine, in Blood (PMID 36565226)
- Lycopene inhibits the reaction [[iopromide affects arginine metabolic process] which results in increased abundance of symmetric dimethylarginine], in Blood (PMID 36565226)
- Resveratrol inhibits the reaction [[iopromide affects arginine metabolic process] which results in increased abundance of symmetric dimethylarginine], in Blood (PMID 36565226)
